Inactive, membrane depolarization
Key event 1356, AOP-Wiki

Level of organisation: Molecular
Upstream events: Increased, intracellular chloride (Cl-)

Part of:
- Molecular events lead to epilepsy (AOP 215, as key event)